Reaction: GDP (MNXM1103285) + O-4''-alpha-D-mannosylqueuosine34 in tRNAAsp (MNXM16898) = GDP-alpha-D-mannose (MNXM1104188) + tRNAs-Asp-with-queuosine (MNXM722287)
Mass and charge balanced.

The same reaction in each source database:
- ModelSEED: GDP-mannose + tRNAs-Asp-with-queuosine = GDP + CPD-8536

Names: GDP-mannose:tRNAAsp-queuosine O-5''-beta-D-mannosyltransferase; 2.4.1.110-RXN.c; tRNA-queuosine beta-mannosyltransferase; tRNA-queuosine alpha-mannosyltransferase
EC numbers: 2.4.1.110 (tRNA-queuosine alpha-mannosyltransferase)
Source identifiers: ModelSEED rxn17496
MetaNetX MNXR174061
